Fatty acid beta-oxidation (streamlined)
Organism: Mus musculus. WikiPathways WP3588.
This pathway was inferred from Homo sapiens pathway WP143(r20983)] with a 67% conversion rate.
Classified as: fatty acid beta degradation pathway

This pathway is derived from Fatty Acid Beta Oxidation (Mus musculus). The sequential Acetyl CoA removal steps are merged and a component added for the uptake of fatty acids and transport to the mitochondrion.

Steps of the pathway (the order is not curated; it follows the arrows of the diagram):
1. Fatty Acid leads to Fatty Acid (stimulated by (Slc27a6, Cd36, Slc27a1, Slc27a5, Slc27a2, Slc27a4, Slc27a3))
2. Fatty Acid leads to Acyl-CoA (catalysed by (Acsl5, Acsl1, Acsl6, Acsl4, Acsl3))
3. Acyl-CoA leads to Acyl-carnitine (catalysed by (Cpt1a, Cpt1b))
4. Acyl-carnitine leads to Acyl-carnitine (stimulated by Slc25a20)
5. Acyl-carnitine leads to Acyl-CoA (catalysed by Cpt2)
6. Acyl-CoA leads to Enoyl-CoA (catalysed by (Acadm, Acadvl, Acadl, Acads))
7. Enoyl-CoA leads to Hydroxy-acyl-CoA (catalysed by (Dci (Eci1), Decr1), (Hadhb, Hadha, Echs1))
8. Hydroxy-acyl-CoA leads to Keto-acyl-CoA (catalysed by (Hadh, Hadhb, Hadha))
9. Keto-acyl-CoA leads to Acyl-CoA + Acetyl-CoA (catalysed by (Hadha, Hadhb, Acat1))
10. (Fabp2, Fabp3, Fabp1, Fabp7, Fabp4) binds Fatty Acid
11. Acetyl-CoA leads to [TCA Cycle] (dashed line)

Gene products (32): Fabp2, Hadha, Cpt2, Acadm, Hadhb, Hadh, Fabp3, Eci1, Acadvl, Acsl5, Slc27a6, Acadl, Acsl1, Slc25a20, Acsl6, Cpt1a, Fabp1, Cpt1b, Cd36, Fabp7, Acsl4, Acads, Decr1, Acat1, Fabp4, Echs1, Acsl3, Slc27a1, Slc27a5, Slc27a2, Slc27a4, Slc27a3

Small molecules: Acyl-carnitine, Acyl-CoA (CAS 9029-97-4), Acetyl-CoA (HMDB0001206)

Linked pathways: TCA Cycle
Diagram labels: Cytosol; Mitochondrion